Phenazopyridine
Mesocricetus auratus, Comparative Toxicogenomics Database, MeSH D010621

Effects on cell and tissue processes:
- Phenazopyridine results in decreased viral genome replication, in Kidney, Fibroblasts, Cell Line (PMID 30918074)
